# N-Glycolyl-D-mannosamine 6-phosphate
KEGG compound C04336

## Properties
  Formula: C8H16NO10P
  Exact mass: 317.0512
  Mol weight: 317.19

## Cross-references
  PubChem: 6987
  ChEBI: 165239 27788
  J-GLOBAL: J2.750.024B
